MNXR197264: 1,5-anhydro-D-fructose reductase (1,5-anhydro-D-mannitol-forming)

Reaction: 2-Dehydro-D-glucose + H(+) + NADPH = D-mannose + NADP(+)
Mass and charge balanced.
Compounds:
- 2-Dehydro-D-glucose (MNXM1104378; keggC:C02779), C6H10O6, charge 0, SMILES O=C1[C@H](O)O[C@H](CO)[C@@H](O)[C@@H]1O
- H(+) (MNXM1; mnx:PROTON), H, charge 1, SMILES [H+]
- NADPH (MNXM738702; chebi:57783), C21H26N7O17P3, charge -4, SMILES NC(=O)C1=CN([C@@H]2O[C@H](COP(=O)([O-])OP(=O)([O-])OC[C@H]3O[C@@H](N4C=NC5=C4N=CN=C5N)[C@H](OP(=O)([O-])[O-])[C@@H]3O)[C@@H](O)[C@H]2O)C=CC1
- D-mannose (MNXM1364107; chebi:4208), C6H12O6, charge 0, SMILES OC[C@H]1OC(O)[C@@H](O)[C@@H](O)[C@@H]1O
- NADP(+) (MNXM5; chebi:58349), C21H25N7O17P3, charge -3, SMILES NC(=O)C1=CC=C[N+]([C@@H]2O[C@H](COP(=O)([O-])OP(=O)([O-])OC[C@H]3O[C@@H](N4C=NC5=C4N=CN=C5N)[C@H](OP(=O)([O-])[O-])[C@@H]3O)[C@@H](O)[C@H]2O)=C1
EC numbers: 1.1.1.292 (1,5-anhydro-D-fructose reductase (1,5-anhydro-D-mannitol-forming))

The same reaction in each source database:
- Rhea 26156: D-mannose + NADP(+) = 2-dehydro-D-glucose + NADPH + H(+)
